7-cyano-7-deazaguanine biosynthesis in Campylobacter curvus (strain 525.92)

Class: Purine metabolism

Member: 7-cyano-7-deazaguanine synthase, gene queC (Ccur92_06090), UniProt A7GXH1, EC 6.3.4.20
  7-carboxy-7-carbaguanine + NH4(+) + 2 ATP => 7-cyano-7-carbaguanine + 2 AMP + 2 diphosphate + 2 H(+) [RHEA:27982]
  7-carboxy-7-carbaguanine + ATP + H(+) => 7-carboxyadenylyl-7-carbaguanine + diphosphate [RHEA:85175]
  7-carboxyadenylyl-7-carbaguanine + NH4(+) => 7-amido-7-carbaguanine + AMP + 2 H(+) [RHEA:85179]
  7-amido-7-carbaguanine + ATP => 7-iminomethyladenylyl-7-carbaguanine + diphosphate [RHEA:85183]
  7-iminomethyladenylyl-7-carbaguanine => 7-cyano-7-carbaguanine + AMP + H(+) [RHEA:85187]
  Cofactors: Zn(2+)
  Function: Catalyzes the ATP-dependent conversion of 7-carboxy-7-deazaguanine (CDG) to 7-cyano-7-deazaguanine (preQ(0)).
  Evidence for the pathway: by sequence model
